# sepiapterin aminohydrolase
KEGG reaction R02974

## Equation
Sepiapterin + H2O <=> Xanthopterin-B2 + Ammonia

## Compounds
  H2O (C00001, H2O)
  Ammonia (C00014, NH3)
  Sepiapterin (C00835, C9H11N5O3)
  Xanthopterin-B2 (C02333, C9H10N4O4)

## Substrate-product pairs
  Sepiapterin / Xanthopterin-B2 (RC00204)

## Enzymes
  sepiapterin deaminase (EC 3.5.4.24)

## Cross-references
  RHEA: 14028
